Relations of Homo sapiens PRDM13 in Comparative Toxicogenomics Database, through Pathway Commons
Pathway Commons computed the links between genes from records about chemicals. Many just mean that two genes share a chemical or a treatment in the cited papers.

PRDM13 is affected by CGP 52608 [PMID 28238834]; N(alpha)-methyl-L-tryptophan [PMID 31054353]; Resveratrol [PMID 23557933]; aflatoxin B1 [PMID 27153756]; aldehyde [PMID 25014914]; arsenite(3-) [PMID 23974009]; benzo[a]pyrene [PMID 27901495]; bisphenol A [PMID 31601247]; bisphenol F [PMID 31601247]; butanal [PMID 26079696]; cisplatin [PMID 27392435]; cyclosporin A [PMID 27989131]; fulvestrant [PMID 31601247]; paracetamol [PMID 22230336, 26690555, 33387578]; pentanal [PMID 26079696]; propanal [PMID 26079696]; silicon dioxide [PMID 25895662]; valproic acid [PMID 23179753].
PRDM13 is in a complex with RORA.